Category: innate immune
Organism: Homo sapiens
Source: ICELLNET, functional category of intercellular communication
Parent category: receptor

Members (19):
1. C3AR1, C5AR1, CD33, CD93, CR1, CR2, CSPG4, CXCR4, FCGR2B, FCGR3B, ITGAM, ITGAX, ITGB2, NRP1, TLR2, TLR4, TLR5, TLR6, TLR8